3'-dephospho-CoA(in) + ADP(out) = 3'-dephospho-CoA(out) + ADP(in)
Rhea reaction RHEA:72843

Left side:
- 3'-dephospho-CoA [3'-dephospho-CoA(2−)] (inside): CHEBI:57328; formula C21H33N7O13P2S, charge -2; SMILES CC(C)(COP(=O)([O-])OP(=O)([O-])OC[C@H]1O[C@@H](n2cnc3c(N)ncnc32)[C@H](O)[C@@H]1O)[C@@H](O)C(=O)NCCC(=O)NCCS
- ADP [ADP(3−)] (outside): CHEBI:456216; formula C10H12N5O10P2, charge -3; SMILES Nc1ncnc2c1ncn2[C@@H]1O[C@H](COP(=O)([O-])OP(=O)([O-])[O-])[C@@H](O)[C@H]1O
Right side:
- 3'-dephospho-CoA [3'-dephospho-CoA(2−)] (outside): CHEBI:57328; formula C21H33N7O13P2S, charge -2; SMILES CC(C)(COP(=O)([O-])OP(=O)([O-])OC[C@H]1O[C@@H](n2cnc3c(N)ncnc32)[C@H](O)[C@@H]1O)[C@@H](O)C(=O)NCCC(=O)NCCS
- ADP [ADP(3−)] (inside): CHEBI:456216; formula C10H12N5O10P2, charge -3; SMILES Nc1ncnc2c1ncn2[C@@H]1O[C@H](COP(=O)([O-])OP(=O)([O-])[O-])[C@@H](O)[C@H]1O
Reaction SMILES (left to right): CC(C)(COP(=O)([O-])OP(=O)([O-])OC[C@H]1O[C@@H](N2C=NC3=C2N=CN=C3N)[C@H](O)[C@@H]1O)[C@@H](O)C(=O)NCCC(=O)NCCS.NC1=NC=NC2=C1N=CN2[C@@H]1O[C@H](COP(=O)([O-])OP(=O)([O-])[O-])[C@@H](O)[C@H]1O>>CC(C)(COP(=O)([O-])OP(=O)([O-])OC[C@H]1O[C@@H](N2C=NC3=C2N=CN=C3N)[C@H](O)[C@@H]1O)[C@@H](O)C(=O)NCCC(=O)NCCS.NC1=NC=NC2=C1N=CN2[C@@H]1O[C@H](COP(=O)([O-])OP(=O)([O-])[O-])[C@@H](O)[C@H]1O
Status: approved, transport across a membrane, chemically balanced.
Comment: According to PMID:19429682, it is not clear if the antiporter activity of SLC25A42 is affected by the membrane potential or by the proton electrochemical gradient.

Enzymes curated in Swiss-Prot (10 proteins, 7 organisms):
- Homo sapiens (Human): SLC25A16, Mitochondrial coenzyme A transporter SLC25A16 (P16260; by similarity); SLC25A42, Mitochondrial coenzyme A transporter SLC25A42 (Q86VD7; experimental; PMID:19429682)
- Bos taurus (Bovine): SLC25A16, Mitochondrial coenzyme A transporter SLC25A16 (Q01888; by similarity)
- Danio rerio (Zebrafish) (Brachydanio rerio): slc25a42, Mitochondrial coenzyme A transporter SLC25A42 (Q0P483; by similarity)
- Mus musculus (Mouse): Slc25a16, Mitochondrial coenzyme A transporter SLC25A16 (Q8C0K5; by similarity); Slc25a42, Mitochondrial coenzyme A transporter SLC25A42 (Q8R0Y8; by similarity)
- Rattus norvegicus (Rat): Slc25a42, Mitochondrial coenzyme A transporter SLC25A42 (P0C546; by similarity); Slc25a16, Mitochondrial coenzyme A transporter SLC25A16 (P16261; by similarity)
- Xenopus laevis (African clawed frog): slc25a42, Mitochondrial coenzyme A transporter SLC25A42 (Q5PQ27; by similarity)
- Xenopus tropicalis (Western clawed frog) (Silurana tropicalis): slc25a42, Mitochondrial coenzyme A transporter SLC25A42 (Q05AQ3; by similarity)

Literature: PMID:19429682
